Alendronate
Oryctolagus cuniculus, Comparative Toxicogenomics Database, MeSH D019386

Alendronate results in increased expression of protein:
- CASP9 (PMID 19405951)

Alendronate results in decreased expression of protein:
- MCL1 (PMID 19405951)

Alendronate results in decreased prenylation of protein:
- RAP1A (PMID 19405951)

Interactions in context:
- TNFSF11 inhibits the reaction [Alendronate results in decreased expression of MCL1 protein] (PMID 19405951)

Effects on cell and tissue processes:
- Alendronate results in increased apoptotic process, in Osteoclasts (PMID 19405951)
- Alendronate results in decreased protein prenylation, in Osteoclasts (PMID 19405951)
